TUB-AS1 (Homo sapiens): relations recorded in Comparative Toxicogenomics Database

TUB-AS1 is affected by Aflatoxin B2 alpha [PMID 30157460].